monomethylmonothioarsonic acid
Homo sapiens, Comparative Toxicogenomics Database, MeSH C552934

Interactions in context:
- monomethylmonothioarsonic acid inhibits the reaction [Tetrachlorodibenzodioxin results in increased expression of CYP1A1 mRNA] (PMID 36893905)
- monomethylmonothioarsonic acid inhibits the reaction [Tetrachlorodibenzodioxin results in increased expression of CYP1A1 protein] (PMID 36893905)
